Sass2009 - Approach to an α-synuclein-based BST model of Parkinson's disease (BioModels BIOMD0000000575) (part 2 of 2)

Organism: Homo sapiens
Publication: PMID 19136028
Annotated as: GO:0070841, GO:0016236, GO:0061684, GO:0043161, GO:0042417

Sass2009 - Approach to an α-synuclein-based BST model of Parkinson's disease
This model is described in the article:
A pragmatic approach to biochemical systems theory applied to an alpha-synuclein-based model of Parkinson's disease.
Sass MB, Lorenz AN, Green RL, Coleman RA.
J. Neurosci. Methods 2009 Apr; 178(2): 366-377
Abstract:
This paper presents a detailed systems model of Parkinson's disease (PD), developed utilizing a pragmatic application of biochemical systems theory (BST) intended to assist experimentalists in the study of system behavior. This approach utilizes relative values as a reasonable initial estimate for BST and provides a theoretical means of applying numerical solutions to qualitative and semi-quantitative understandings of cellular pathways and mechanisms. The approach allows for the simulation of human disease through its ability to organize and integrate existing information about metabolic pathways without having a full quantitative description of those pathways, so that hypotheses about individual processes may be tested in a systems environment. Incorporating this method, the PD model describes alpha-synuclein aggregation as mediated by dopamine metabolism, the ubiquitin-proteasome system, and lysosomal degradation, allowing for the examination of dynamic pathway interactions and the evaluation of possible toxic mechanisms in the aggregation process. Four system perturbations: elevated alpha-synuclein aggregation, impaired dopamine packaging, increased neurotoxins, and alpha-synuclein overexpression, were analyzed for correlation to qualitative PD system hypotheses present in the literature, with the model demonstrating a high level of agreement with these hypotheses. Additionally, various PD treatment methods, including levadopa and monoamine oxidase inhibition (MAOI) therapy, were applied to the disease models to examine their effects on the system. Future additions and refinements to the model may further the understanding of the emergent behaviors of the disease, helping in the identification of system sensitivities and possible therapeutic targets.

24. J26f: Ub-E1 [Neuronal cytosol] + UbcH8-Ub [Neuronal cytosol] => E1 [Neuronal cytosol] + UbcH8ub2 [Neuronal cytosol]
   modifiers: ATP [Neuronal cytosol] (raises the rate), Ub-E1 [Neuronal cytosol], UbcH8-Ub [Neuronal cytosol]
   rate = Neuronal_cytosol * J2Sub1Mod(k26f, Ub_E1, g26f16, UbcH8_Ub, g26f18, ATP, g26f15)
   Forward ubiquitination tag 2
25. J26r: UbcH8ub2 [Neuronal cytosol] => UbcH8 [Neuronal cytosol] + 2 Ubiquitin [Neuronal cytosol]
   modifiers: UCH-L1 [Neuronal cytosol] (raises the rate), UbcH8ub2 [Neuronal cytosol]
   rate = Neuronal_cytosol * J1Sub1Mod(k26r, UbcH8ub2, g26r68, UCH_L1, g26r30)
   Reverse ubiquitination tag 2
26. J27f: Ub-E1 [Neuronal cytosol] + UbcH8ub2 [Neuronal cytosol] => E1 [Neuronal cytosol] + UbcH8ub3 [Neuronal cytosol]
   modifiers: ATP [Neuronal cytosol] (raises the rate), Ub-E1 [Neuronal cytosol], UbcH8ub2 [Neuronal cytosol]
   rate = Neuronal_cytosol * J2Sub1Mod(k27f, Ub_E1, g27f16, UbcH8ub2, g27f68, ATP, g27f15)
   Forward ubiquitination tag 3
27. J27r: UbcH8ub3 [Neuronal cytosol] => UbcH8 [Neuronal cytosol] + 3 Ubiquitin [Neuronal cytosol]
   modifiers: UCH-L1 [Neuronal cytosol] (raises the rate), UbcH8ub3 [Neuronal cytosol]
   rate = Neuronal_cytosol * J1Sub1Mod(k27r, UbcH8ub3, g27r69, UCH_L1, g27r30)
   Reverse ubiquitination tag 3
28. J28f: Ub-E1 [Neuronal cytosol] + UbcH8ub3 [Neuronal cytosol] => E1 [Neuronal cytosol] + UbcH8ub4 [Neuronal cytosol]
   modifiers: ATP [Neuronal cytosol] (raises the rate), Ub-E1 [Neuronal cytosol], UbcH8ub3 [Neuronal cytosol]
   rate = Neuronal_cytosol * J2Sub1Mod(k28f, Ub_E1, g28f16, UbcH8ub3, g28f69, ATP, g28f15)
   Forward ubiquitination tag 4
29. J28r: UbcH8ub4 [Neuronal cytosol] => UbcH8 [Neuronal cytosol] + 4 Ubiquitin [Neuronal cytosol]
   modifiers: UCH-L1 [Neuronal cytosol] (raises the rate), UbcH8ub4 [Neuronal cytosol]
   rate = Neuronal_cytosol * J1Sub1Mod(k28r, UbcH8ub4, g28r70, UCH_L1, g28r30)
   Reverse ubiquitination tag 4
30. J29: Ub-E1 [Neuronal cytosol] + UbcH13/Uev1a [Neuronal cytosol] => E1 [Neuronal cytosol] + UbcH13/Uev1a-ub [Neuronal cytosol]
   modifiers: ATP [Neuronal cytosol] (raises the rate), Ub-E1 [Neuronal cytosol], UbcH13/Uev1a [Neuronal cytosol]
   rate = Neuronal_cytosol * J2Sub1Mod(k29, Ub_E1, g2916, UbcH13_Uev1a, g2971, ATP, g2915)
   UbcH13/Uev1a conjugation
31. J30: Alpha_synuclein [Neuronal cytosol] + UCH-L1 [Neuronal cytosol] => asyn-UCH-L1 [Neuronal cytosol]
   modifiers: Alpha_synuclein [Neuronal cytosol], UCH-L1 [Neuronal cytosol]
   rate = Neuronal_cytosol * J2Sub(k30, Alpha_synuclein, g301, UCH_L1, g3030)
   Asyn ligation to UCH-L1
32. J31: UbcH13/Uev1a-ub [Neuronal cytosol] + asyn-UCH-L1 [Neuronal cytosol] => UbcH13/Uev1a [Neuronal cytosol] + UCH-L1 [Neuronal cytosol] + asyn-ub [Neuronal cytosol]
   modifiers: UbcH13/Uev1a-ub [Neuronal cytosol], asyn-UCH-L1 [Neuronal cytosol]
   rate = Neuronal_cytosol * J2Sub(k31, UbcH13_Uev1a_ub, g3172, asyn_UCH_L1, g3173)
   Alpha synuclein K63 ubiquitination
33. J32: Alpha_synuclein [Neuronal cytosol] + asyn-ub [Neuronal cytosol] => Protofibril [Neuronal cytosol]
   modifiers: Alpha_synuclein [Neuronal cytosol], asyn-ub [Neuronal cytosol]
   rate = Neuronal_cytosol * J2Sub(k32, Alpha_synuclein, g321, asyn_ub, g3274)
   Asyn reaction with asyn-ub to form protofibrils
34. J33: Protofibril [Neuronal cytosol] + UCH-L1 [Neuronal cytosol] => Protofibril-UCH-L1 [Neuronal cytosol]
   modifiers: Protofibril [Neuronal cytosol], UCH-L1 [Neuronal cytosol]
   rate = Neuronal_cytosol * J2Sub(k33, Protofibril, g332, UCH_L1, g3330)
   Protofibril ligation to UCH-L1
35. J34: UbcH13/Uev1a-ub [Neuronal cytosol] + Protofibril-UCH-L1 [Neuronal cytosol] => UbcH13/Uev1a [Neuronal cytosol] + UCH-L1 [Neuronal cytosol] + Protofibril-Ub [Neuronal cytosol]
   modifiers: UbcH13/Uev1a-ub [Neuronal cytosol], Protofibril-UCH-L1 [Neuronal cytosol]
   rate = Neuronal_cytosol * J2Sub(k34, UbcH13_Uev1a_ub, g3472, Protofibril_UCH_L1, g3475)
   Protofibril K63 ubiquitination
36. J35: Protofibril [Neuronal cytosol] + Protofibril-Ub [Neuronal cytosol] => Fibril [Neuronal cytosol]
   modifiers: Protofibril [Neuronal cytosol], Protofibril-Ub [Neuronal cytosol]
   rate = Neuronal_cytosol * J2Sub(k35, Protofibril, g352, Protofibril_Ub, g3576)
   Protofibril reaction with protofibril-ub to form fibrils
37. J36: Autophagosome [Autophagosome] => Fragments [Neuronal cytosol]
   modifiers: Lysosome [Lysosome] (raises the rate), Autophagosome [Autophagosome]
   rate = J1Sub1Mod(k36, Autophagosome_0, g3679, Lysosome_0, g3677)
   Lysosomal degradation of autophagosome
38. J37: UbcH8ub4 [Neuronal cytosol] + asyn-UCH-L1 [Neuronal cytosol] => UCH-L1-asyn-ub4 [Neuronal cytosol] + UbcH8 [Neuronal cytosol]
   modifiers: UbcH8ub4 [Neuronal cytosol], asyn-UCH-L1 [Neuronal cytosol]
   rate = Neuronal_cytosol * J2Sub(k37, UbcH8ub4, g3770, asyn_UCH_L1, g3773)
   Asyn K48 ubiquitination
39. J38: UCH-L1-asyn-ub4 [Neuronal cytosol] => Fragments [Neuronal cytosol] + UCH-L1 [Neuronal cytosol] + 4 Ubiquitin [Neuronal cytosol]
   modifiers: Proteasome [Proteasome] (raises the rate), ATP [Neuronal cytosol] (raises the rate), UCH-L1 [Neuronal cytosol], UCH-L1-asyn-ub4 [Neuronal cytosol]
   rate = Neuronal_cytosol * J1Sub3Mod(k38, UCH_L1_asyn_ub4, g3878, Proteasome_0, g3812, ATP, g3815, UCH_L1, g3830)
   Proteasomal degradation of UCH-L1-asyn-ub4
40. J43: Alpha_synuclein [Neuronal cytosol] + Hsc70 [Neuronal cytosol] => Hsc70-asyn [Neuronal cytosol]
   modifiers: Alpha_synuclein [Neuronal cytosol], Hsc70 [Neuronal cytosol]
   rate = Neuronal_cytosol * J2Sub(k43, Alpha_synuclein, g431, Hsc70, g4384)
   hsc70-asyn formation
41. J44: Protofibril [Neuronal cytosol] + Hsc70 [Neuronal cytosol] => Hsc70-Protofibril [Neuronal cytosol]
   modifiers: Protofibril [Neuronal cytosol], Hsc70 [Neuronal cytosol]
   rate = Neuronal_cytosol * J2Sub(k44, Protofibril, g442, Hsc70, g4484)
   Hsc70-protofibril formation
42. J45: Fibril [Neuronal cytosol] + Hsc70 [Neuronal cytosol] => Hsc70-fibril [Neuronal cytosol]
   modifiers: Fibril [Neuronal cytosol], Hsc70 [Neuronal cytosol]
   rate = Neuronal_cytosol * J2Sub(k45, Fibril, g453, Hsc70, g4584)
   Hsc70-fibril formation
43. J46: Hsc70-asyn [Neuronal cytosol] => Hsc70 [Neuronal cytosol] + Fragments [Neuronal cytosol]
   modifiers: Lysosome [Lysosome] (raises the rate), Hsc70-asyn [Neuronal cytosol]
   rate = Neuronal_cytosol * J1Sub1Mod(k46, Hsc70_asyn, g4681, Lysosome_0, g4677)
   Lysosomal degradation of Hsc70-asyn
44. J47: Hsc70-Protofibril [Neuronal cytosol] => Hsc70 [Neuronal cytosol] + Fragments [Neuronal cytosol]
   modifiers: Lysosome [Lysosome] (raises the rate), Hsc70-Protofibril [Neuronal cytosol]
   rate = Neuronal_cytosol * J1Sub1Mod(k47, Hsc70_Protofibril, g4782, Lysosome_0, g4777)
   Lysosomal degradation of Hsc70-protofibril
45. J48: Hsc70-fibril [Neuronal cytosol] => Hsc70 [Neuronal cytosol] + Fragments [Neuronal cytosol]
   modifiers: Lysosome [Lysosome] (raises the rate), Hsc70-fibril [Neuronal cytosol]
   rate = Neuronal_cytosol * J1Sub1Mod(k48, Hsc70_fibril, g4883, Lysosome_0, g4877)
   Lysosomal degradation of Hsc70-fibril
46. J50: Alpha_synuclein [Neuronal cytosol] + Preautophagosome_membrane [Neuronal cytosol] => Autophagosome [Autophagosome]
   modifiers: Alpha_synuclein [Neuronal cytosol], Preautophagosome_membrane [Neuronal cytosol]
   rate = J2Sub(k50, Alpha_synuclein, g501, Preautophagosome_membrane, g5080)
   Autophagosome engulf alpha-synuclein
47. J51: Protofibril [Neuronal cytosol] + Preautophagosome_membrane [Neuronal cytosol] => Autophagosome [Autophagosome]
   modifiers: Protofibril [Neuronal cytosol], Preautophagosome_membrane [Neuronal cytosol]
   rate = J2Sub(k51, Protofibril, g512, Preautophagosome_membrane, g5180)
   Autophagosome engulf protofibril
48. J52: Fibril [Neuronal cytosol] + Preautophagosome_membrane [Neuronal cytosol] => Autophagosome [Autophagosome]
   modifiers: Fibril [Neuronal cytosol], Preautophagosome_membrane [Neuronal cytosol]
   rate = J2Sub(k52, Fibril, g523, Preautophagosome_membrane, g5280)
   Autophagosome engulf fibril
49. J53: Lewy_body [Neuronal cytosol] + Preautophagosome_membrane [Neuronal cytosol] => Autophagosome [Autophagosome]
   modifiers: Lewy_body [Neuronal cytosol], Preautophagosome_membrane [Neuronal cytosol]
   rate = J2Sub(k53, Lewy_body, g534, Preautophagosome_membrane, g5380)
   Autophagosome engulf lewy body
50. J54: DA_quinone [Neuronal cytosol] + Parkin [Neuronal cytosol] => DA-S-parkin [Neuronal cytosol]
   modifiers: DA_quinone [Neuronal cytosol], Parkin [Neuronal cytosol]
   rate = Neuronal_cytosol * J2Sub(k54, DA_quinone, g5410, Parkin, g5419)
   DA-S-Parkin formation
51. J55: Dopamine [Neuronal cytosol] + O2- [Neuronal cytosol] => H2O2 [Neuronal cytosol] + DA_quinone [Neuronal cytosol]
   modifiers: Dopamine [Neuronal cytosol], O2- [Neuronal cytosol]
   rate = Neuronal_cytosol * J2Sub(k55, Dopamine, g556, O2, g5586)
   DA-quinone synthesis from DA and superoxide
52. J56: O2- [Neuronal cytosol] => H2O2 [Neuronal cytosol] + O2 [Neuronal cytosol]
   modifiers: SOD [Neuronal cytosol] (raises the rate), O2- [Neuronal cytosol]
   rate = Neuronal_cytosol * J1Sub1Mod(k56, O2, g5686, SOD, g5687)
   Superoxide dismutase reaction
53. J57: DA_quinone [Neuronal cytosol] + GSH [Neuronal cytosol] => DA-GSH [Neuronal cytosol]
   modifiers: DA_quinone [Neuronal cytosol], GSH [Neuronal cytosol]
   rate = Neuronal_cytosol * J2Sub(k57, DA_quinone, g5710, GSH, g5762)
   DA-GSH formation
54. J100: L-Dopa [Neuronal cytosol] + O2 [Neuronal cytosol] + Cysteine [Neuronal cytosol] => Neuromelanin [Neuronal cytosol] + H2O2 [Neuronal cytosol] + CO2 [Neuronal cytosol]
   modifiers: L-Dopa [Neuronal cytosol], O2 [Neuronal cytosol], Cysteine [Neuronal cytosol]
   rate = Neuronal_cytosol * J3Sub(k100, L_Dopa, g10037, O2_0, g10051, Cysteine, g100115)
   Neuromelanin synthesis from L-DOPA
55. J101: L-Tyr [Neuronal cytosol] + O2 [Neuronal cytosol] + Cysteine [Neuronal cytosol] => Neuromelanin [Neuronal cytosol] + H2O2 [Neuronal cytosol] + CO2 [Neuronal cytosol]
   modifiers: L-Tyr [Neuronal cytosol], O2 [Neuronal cytosol], Cysteine [Neuronal cytosol]
   rate = Neuronal_cytosol * J3Sub(k101, L_Tyr, g10136, O2_0, g10151, Cysteine, g101115)
   Neuromelanin synthesis from L-Tyr
56. J102: DA_quinone [Neuronal cytosol] + O2 [Neuronal cytosol] + Cysteine [Neuronal cytosol] => Neuromelanin [Neuronal cytosol] + CO2 [Neuronal cytosol]
   modifiers: DA_quinone [Neuronal cytosol], O2 [Neuronal cytosol], Cysteine [Neuronal cytosol]
   rate = Neuronal_cytosol * J3Sub(k102, DA_quinone, g10210, O2_0, g10251, Cysteine, g102115)
   Neuromelanin synthesis from DA quinone
57. J115: Fe3+ [Neuronal cytosol] + Neuromelanin [Neuronal cytosol] => Neuromelanin-ntox-Fe3+ [Neuronal cytosol]
   modifiers: Fe3+ [Neuronal cytosol], Neuromelanin [Neuronal cytosol]
   rate = Neuronal_cytosol * J2Sub(k115, Fe3, g11565, Neuromelanin, g115118)
   Neuromelanin Fe3+ sequestration
58. J116: Neuromelanin [Neuronal cytosol] + Neurotoxins [Neuronal cytosol] => Neuromelanin-ntox-Fe3+ [Neuronal cytosol]
   modifiers: Neuromelanin [Neuronal cytosol], Neurotoxins [Neuronal cytosol]
   rate = Neuronal_cytosol * J2Sub(k116, Neuromelanin, g116118, Neurotoxins, g11642)
   Neuromelanin neurotoxin sequestration

Rules and equations
- k1_0 = 0.0003 * (p18 * OH_radical + p19 * H2O2 + p110 * DA_quinone + p186 * O2)
- k2_0 = 0.0001 * (i26 * Dopamine + p28 * OH_radical + p29 * H2O2 + p210 * DA_quinone + p286 * O2)
- k4_0 = 0.009 * (i41 * Alpha_synuclein + i42 * Protofibril + i43 * Fibril)
- k13_0 = 0.001 * (i131 * Alpha_synuclein + i1310 * DA_quinone)
- k15_0 = 0.002 * i152 * Protofibril
- k32_0 = 1e-05 * (p328 * OH_radical + p329 * H2O2 + p3210 * DA_quinone + p3286 * O2)
- k35_0 = 1e-05 * (p358 * OH_radical + p359 * H2O2 + p3510 * DA_quinone + p3586 * O2)
- k36_0 = 0.0005 * (i368 * OH_radical + i369 * H2O2 + i3610 * DA_quinone + i3686 * O2)
- k38_0 = 0.007 * (i381 * Alpha_synuclein + i382 * Protofibril + i383 * Fibril)
- k46_0 = 0.0003 * (i468 * OH_radical + i469 * H2O2 + i4610 * DA_quinone + i4686 * O2)
- k47_0 = 0.0003 * (i478 * OH_radical + i479 * H2O2 + i4710 * DA_quinone + i4786 * O2)
- k48_0 = 0.0003 * (i488 * OH_radical + i489 * H2O2 + i4810 * DA_quinone + i4886 * O2)
- d(Fe2)/dt = J21 - J20 + 0.01

Functions
- J3Sub(K, X1, G1, X2, G2, X3, G3) = K * X1^G1 * X2^G2 * X3^G3
- J1Sub(K, X, G) = K * X^G
- J2Sub(K, X1, G1, X2, G2) = K * X1^G1 * X2^G2
- J1Sub3Mod(K, X1, G1, X2, G2, X3, G3, X4, G4) = K * X1^G1 * X2^G2 * X3^G3 * X4^G4
- J2Sub1Mod(K, X1, G1, X2, G2, X3, G3) = K * X1^G1 * X2^G2 * X3^G3
- J1Sub1Mod(K, X1, G1, X2, G2) = K * X1^G1 * X2^G2
- J3Sub1Mod(K, X1, G1, X2, G2, X3, G3, X4, G4) = K * X1^G1 * X2^G2 * X3^G3 * X4^G4

Parameters
g11 = 1; p186 = 0.5; p110 = 1; p19 = 1; p18 = 1; k1 = 0.03; g22 = 1; p286 = 0.25; p210 = 0.5; p29 = 0.5; p28 = 0.5; i26 = -1
k2 = 0.01; g326 = 1; g23 = 1; k3 = 0.007; k4 = 0.9; i41 = -0.01; i42 = -0.01; i43 = -0.01; g412 = 1; g415 = 1; g427 = 1; g430 = 1
k6 = 0.5; g613 = 1; g614 = 1; g615 = 1; k7 = 0.03; g715 = 1; g716 = 1; g717 = 1; k8 = 0.001; g819 = 1; g821 = 1; k9 = 0.001
g919 = 1; g920 = 1; k10 = 0.05; g1025 = 1; g1072 = 1; k11 = 0.05; g1124 = 1; g1170 = 1; k13 = 0.1; i131 = -0.01; i1310 = -0.01; g1335 = 1
g1336 = 1; g1351 = 1; k14 = 3; g1437 = 1; g1467 = 1; k15 = 0.2; i152 = -0.1; g156 = 1; g1544 = 1; g1545 = 1; k16 = 0.0001; g1643 = 1
g1644 = 1; k17 = 0.0001; g1742 = 1; g1744 = 1; k18 = 0.02; g186 = 1; g1851 = 1; k19 = 0.01; g196 = 1; g1951 = 1; g1953 = 1; g1960 = 1
k20 = 0.1; g209 = 1; g2065 = 1; k21 = 0.1; g2166 = 1; k22 = 0.5; g229 = 1; g2259 = 1; k23 = 0.5; g239 = 1; g2361 = 1; g2362 = 1
k24 = 1; g2463 = 1; g2464 = 1; k25 = 0.05; g2552 = 1; g2555 = 0.3; g2556 = 0.25; k26f = 0.05; g26f15 = 1; g26f16 = 1; g26f18 = 1; k26r = 0.005
g26r30 = 1; g26r68 = 1; k27f = 0.05; g27f15 = 1; g27f16 = 1; g27f68 = 1; k27r = 0.005; g27r30 = 1; g27r69 = 1; k28f = 0.05; g28f15 = 1; g28f16 = 1
g28f69 = 1; k28r = 0.005; g28r30 = 1; g28r70 = 1; k29 = 0.05; g2915 = 1; g2916 = 1; g2971 = 1; k30 = 0.001; g301 = 1; g3030 = 1; k31 = 0.05
g3172 = 1; g3173 = 1; k32 = 0.001; g321 = 1; p328 = 0.1; p329 = 0.1; p3210 = 0.1; p3286 = 0.05; g3274 = 1; k33 = 0.001; g332 = 1; g3330 = 1
k34 = 0.05; g3472 = 1; g3475 = 1; k35 = 0.001; g352 = 1; p358 = 0.1; p359 = 0.1; p3510 = 0.1; p3586 = 0.05; g3576 = 1; k36 = 0.05; i368 = -0.1
i369 = -0.1; i3610 = -0.1; i3686 = -0.05; g3677 = 1; g3679 = 1; k37 = 0.05; g3770 = 1; g3773 = 1; k38 = 0.7; i381 = -0.01; i382 = -0.01; i383 = -0.01
g3812 = 1; g3815 = 1; g3830 = 1; g3878 = 1; k43 = 0.05; g431 = 1; g4384 = 1; k44 = 0.045; g442 = 1; g4484 = 1; k45 = 0.04; g453 = 1
g4584 = 1; k46 = 0.03; i468 = -0.1; i469 = -0.1; i4610 = -0.1; i4686 = -0.05; g4677 = 1; g4681 = 1; k47 = 0.03; i478 = -0.1; i479 = -0.1; i4710 = -0.1
i4786 = -0.05; g4777 = 1; g4782 = 1; k48 = 0.03; i488 = -0.1; i489 = -0.1; i4810 = -0.1; i4886 = -0.05; g4877 = 1; g4883 = 1; k50 = 0.05; g501 = 1
g5080 = 1; k51 = 0.05; g512 = 1; g5180 = 1; k52 = 0.05; g523 = 1; g5280 = 1; k53 = 0.05; g534 = 1; g5380 = 1; k54 = 0.005; g5410 = 1
g5419 = 1; k55 = 0.05; g556 = 1; g5586 = 1; k56 = 0.05; g5686 = 1; g5687 = 1; k57 = 0.005; g5710 = 1; g5762 = 1; k100 = 0.005; g10037 = 1
g10051 = 1; g100115 = 1; k101 = 0.005; g10136 = 1; g10151 = 1; g101115 = 1; k102 = 0.005; g10210 = 1; g10251 = 1; g102115 = 1; k115 = 0.5; g11565 = 1
g11566 = 1; g115118 = 1; k116 = 0.5; g11642 = 1; g116118 = 1